MNXR113439: protein-N6,N6-dimethyl-L-lysine,2-oxoglutarate:oxygen oxidoreductase

Reaction: 2 formaldehyde + 2 CO2 + 2 succinate + Protein lysine = 2 2-oxoglutarate + Protein N6,N6-dimethyl-L-lysine + 2 O2
Mass and charge balanced.
Compounds:
- formaldehyde (MNXM1364673; chebi:16842), CH2O, charge 0, SMILES [H]C([H])=O
- CO2 (MNXM13; chebi:16526), CO2, charge 0, SMILES O=C=O
- succinate (MNXM25; chebi:30031), C4H4O4, charge -2, SMILES O=C([O-])CCC(=O)[O-]
- Protein lysine (MNXM729229; keggC:C02188), C7H13N3O2*2, charge 0, SMILES [*]NC(=O)[C@H](CCCCN)NC([*])=O
- 2-oxoglutarate (MNXM1368744; chebi:16810), C5H4O5, charge -2, SMILES O=C([O-])CCC(=O)C(=O)[O-]
- Protein N6,N6-dimethyl-L-lysine (MNXM4089; chebi:8552), C9H17N3O2*2, charge 0, SMILES [*]NC(=O)[C@H](CCCCN(C)C)NC([*])=O
- O2 (MNXM735438; chebi:15379), O2, charge 0, SMILES O=O
EC numbers: 1.14.11.27 ([histone H3]-dimethyl-L-lysine(36) demethylase); 1.14.11.65 ([histone H3]-dimethyl-L-lysine(9) demethylase)

The same reaction in each source database:
- KEGG R10056 (protein-N6,N6-dimethyl-L-lysine,2-oxoglutarate:oxygen oxidoreductase): Protein N6,N6-dimethyl-L-lysine + 2 2-Oxoglutarate + 2 Oxygen <=> Protein lysine + 2 Succinate + 2 Formaldehyde + 2 CO2
